Organism: Thermotoga sp. RQ2
Source: RegPrecise 3
Regulator type: RNA regulatory element
Size: 3 genes in 1 operons
Method: comparative genomics reconstruction; positions are relative to the first gene's start codon

Regulated operons:
- btuF-btuC-btuD. Element: TATGATCTTCAAATA... at -253 (score 96.9). Genes: btuF (TRQ2_0867): Vitamin B12 ABC transporter, B12-binding component BtuF; btuC (TRQ2_0868): Vitamin B12 ABC transporter, permease component BtuC; btuD (TRQ2_0869): Vitamin B12 ABC transporter, ATPase component BtuD.

Regulon: Cobalamin regulon
Biological process: Cobalamin biosynthesis
Effector: Adenosylcobalamin
Regulator family: RF00174
Regulog: Cobalamin - Thermotogales
